pmk1 regulon
Schizosaccharomyces pombe, Gene Ontology annotations (PomBase)

Regulator gene: SPBC119.08, MAP kinase Pmk1

Activated targets (1):
- atf1 (SPBC29B5.01), Atf-CREB family transcription factor Atf1: target of positive regulation of transcription by RNA polymerase II, experiment, during or as part of cellular response to oxidative stress, PMID 22661707; target of positive regulation of transcription by RNA polymerase II, experiment, during or as part of cellular response to osmotic stress, PMID 22661707
